# ZBTB16 (zinc finger and BTB domain containing 16)

Organism: Homo sapiens
Source: CollecTRI
Content: signed transcription factor to target gene interactions collected from curated and text-mined resources

Activated targets (6):
- CXCR4 (C-X-C motif chemokine receptor 4): ExTRI, TRRUST; PMID 18568019
- SOX9 (SRY-box transcription factor 9): TRRUST; PMID 21547890
- COL1A1 (collagen type I alpha 1 chain): GEREDB; PMID 15623533
- RSAD2 (radical S-adenosyl methionine domain containing 2): SIGNOR; PMID 19523849
- CRABP1 (cellular retinoic acid binding protein 1): ExTRI, TRRUST; PMID 18000064
- RUNX2 (RUNX family transcription factor 2): GEREDB; PMID 15623533, 16547399

Repressed targets (8):
- BCL2 (BCL2 apoptosis regulator): TRRUST; PMID 14769944
- BGLAP (bone gamma-carboxyglutamate protein): GEREDB; PMID 16547399
- BID (BH3 interacting domain death agonist): GEREDB, TRRUST; PMID 14769944, 20731660
- CCNA2 (cyclin A2): DoRothEA-A, ExTRI, TRRUST; PMID 10023668, 11920165, 14527952, 18504436, 20731660
- CDKN1A (cyclin dependent kinase inhibitor 1A): ExTRI, GEREDB, NTNU curated; PMID 11719366, 24821727, 24821728
- FGF2 (fibroblast growth factor 2): ExTRI, NTNU curated; PMID 16862184
- MYC (MYC proto-oncogene, bHLH transcription factor): ExTRI, NTNU curated, Pavlidis2021; PMID 14645547, 17360752, 19723763, 19855079
- PBX1 (PBX homeobox 1): ExTRI, NTNU curated, Pavlidis2021; PMID 16637071, 16862184

Targets with no sign in the literature, counted as activated by default (37):
- ADAMTS7 (ADAM metallopeptidase with thrombospondin type 1 motif 7): ExTRI; PMID 16862184
- AGTR2 (angiotensin II receptor type 2): ExTRI; PMID 20731660
- ANGPT2 (angiopoietin 2): ExTRI; PMID 16862184
- ATP6V1B2 (ATPase H+ transporting V1 subunit B2): ExTRI; PMID 23022225
- ATXN1 (ataxin 1): ExTRI; PMID 9710637
- BMP2 (bone morphogenetic protein 2): ExTRI; PMID 9582307
- CD34 (CD34 molecule): ExTRI; PMID 19421145
- CDKN2A (cyclin dependent kinase inhibitor 2A): ExTRI, NTNU curated; PMID 24821727
- CDKN2B (cyclin dependent kinase inhibitor 2B): ExTRI; PMID 23685151
- CEBPA (CCAAT enhancer binding protein alpha): TRRUST; PMID 19723763
- FGFR1 (fibroblast growth factor receptor 1): ExTRI; PMID 21949697
- FGFR3 (fibroblast growth factor receptor 3): ExTRI; PMID 24115909
- GATA4 (GATA binding protein 4): ExTRI; PMID 22558183
- GFI1 (growth factor independent 1 transcriptional repressor): TRRUST; PMID 19723763
- GP1BA (glycoprotein Ib platelet subunit alpha): ExTRI; PMID 12242665
- GP9 (glycoprotein IX platelet): ExTRI; PMID 12242665
- GSR (glutathione-disulfide reductase): ExTRI; PMID 9710637
- ID2 (inhibitor of DNA binding 2): TRRUST; PMID 19723763
- IK (IK cytokine): ExTRI; PMID 17082479
- IL4 (interleukin 4): ExTRI; PMID 24928994
- KIT (KIT proto-oncogene, receptor tyrosine kinase): ExTRI; PMID 17664282, 22385656
- KRT14 (keratin 14): ExTRI; PMID 21949697
- KRT9 (keratin 9): ExTRI; PMID 21949697
- LEF1 (lymphoid enhancer binding factor 1): Pavlidis2021, TRRUST; PMID 19723763
- MAT2A (methionine adenosyltransferase 2A): ExTRI; PMID 11427482
- MAX (MYC associated transcriptional regulator X): ExTRI; PMID 9710634
- MPL (MPL proto-oncogene, thrombopoietin receptor): ExTRI; PMID 12242665
- MXD1 (MAX dimerization protein 1): ExTRI; PMID 9710634
- PIK3C3 (phosphatidylinositol 3-kinase catalytic subunit type 3): ExTRI; PMID 17082479
- PIK3R1 (phosphoinositide-3-kinase regulatory subunit 1): ExTRI; PMID 17082479
- RARA (retinoic acid receptor alpha): ExTRI; PMID 18000064, 21949697, 24821728
- RUNX1T1 (RUNX1 partner transcriptional co-repressor 1): ExTRI; PMID 10688654, 11090081
- SLAMF6 (SLAM family member 6): ExTRI; PMID 23355739
- SP1 (Sp1 transcription factor): ExTRI; PMID 24821727
- SUMO1 (small ubiquitin like modifier 1): ExTRI; PMID 14527952
- TP53 (tumor protein p53): ExTRI; PMID 24821727, 24821728
- ZBTB16 (zinc finger and BTB domain containing 16): ExTRI; PMID 18000064, 19648967, 21949697, 22558183, 23355739, 24821728
